PRKCH (Homo sapiens): relations recorded in HumanCyc
The pairs below are inferred automatically from reactions and complexes. Any citations are for those, not for the pair itself.

PRKCH catalyses a step that follows the step catalysed by OGA [PMID 11788610].